# PLB1 (Lysophospholipase 1, P39105), Saccharomyces cerevisiae S288c

Lipid metabolism enzyme curated in SwissLipids (SLP:000000078). Curated reactions: 7.

- H2O + 1-acyl-sn-glycero-3-phospho-1D-myo-inositol => 1-(sn-glycero-3-phospho)-1D-myo-inositol + a carboxylate + H+ [RHEA:32988]
- 1-acyl-sn-glycero-3-phospho-L-serine + H2O => H+ + sn-glycero-3-phosphoserine + Fatty acids [RHEA:32980]
- 2 H2O + 1,2-diacyl-sn-glycero-3-phospho-1D-myo-inositol => 1-(sn-glycero-3-phospho)-1D-myo-inositol + 2 a carboxylate + 2 H+ [RHEA:32984]
- 2 H2O + 1,2-diacyl-sn-glycero-3-phospho-L-serine => 2 a carboxylate + sn-glycero-3-phosphoserine + 2 H+ [RHEA:32976]
- 2 1-hexadecanoyl-sn-glycero-3-phosphocholine => 1,2-dihexadecanoyl-sn-glycero-3-phosphocholine + choline alfoscerate [RHEA:40880]
- 1-hexadecanoyl-sn-glycero-3-phosphocholine + H2O => sn-glycerol 3-phosphate + hexadecanoate + H+ [RHEA:40436]
- 1,2-dihexadecanoyl-sn-glycero-3-phosphocholine + H2O => 1-hexadecanoyl-sn-glycero-3-phosphocholine + hexadecanoate + H+ [RHEA:41224]